Cox16 (MGI:MGI:1913522)
GO-CAM causal activity model. Organism: Mus musculus.

Annotated activities:
- Cox16 has no recorded molecular function [no data found: GO_REF:0000015]
Other statements:
- Cox16 (located in mitochondrion) [high throughput direct assay: PMID 18614015]